B3glct mouse PMID:33909046
GO-CAM causal activity model. Organism: Mus musculus.

Activities:
1. activity of B3glct [PMID 33909046]
   occurs in: ependymal cell [PMID 33909046]
   is causally upstream of or within cilium assembly [PMID 33909046]
2. activity of B3glct [PMID 33909046]
   occurs in: ependymal cell [PMID 33909046]
   is causally upstream of or within cilium organization [PMID 33909046]
3. activity of B3glct [PMID 33909046]
   is causally upstream of or within protein secretion [PMID 33909046]
4. activity of B3glct [PMID 33909046]
   is causally upstream of or within gene expression [PMID 33909046]

Gene products: B3glct